Relations of Homo sapiens GSTM4 in KEGG, through Pathway Commons
These relations were computed from reaction records, so a cited paper may support only one of the underlying steps.

GSTM4 catalyses a step that follows the step catalysed by GLO1; HAGH [PMID 31589826].
GSTM4 catalyses a step that precedes the step catalysed by GLO1.